Reaction: H(+) + sulfate + methanol = monomethyl sulfate + H2O
Mass and charge balanced.

The same reaction in each source database:
- KEGG: Monomethyl sulfate + H2O <=> Methanol + Sulfate
- MetaCyc: H2O + monomethyl sulfate => H+ + sulfate + methanol
- Rhea: monomethyl sulfate + H2O = methanol + sulfate + H(+)
- ModelSEED: H2O + Methyl sulfate = Sulfate + H+ + Methanol

Names: monomethyl-sulfate sulfohydrolase; Monomethyl-sulfate sulfohydrolase; R01145; monomethyl-sulfatase
EC numbers: 3.1.6.16 (monomethyl-sulfatase)
Source identifiers: KEGG R01145, MetaCyc MONOMETHYL-SULFATASE-RXN, Rhea 14221, ModelSEED rxn00846
MetaNetX MNXR106840
